phorbolol myristate acetate
Rattus norvegicus, Comparative Toxicogenomics Database, MeSH C016658

Phorbolol myristate acetate results in increased expression of mRNA:
- Plcb1, Plcb3, Plcd1, Plcg1 (PMID 16714034)

Phorbolol myristate acetate results in increased expression of protein:
- Plcb1, Plcb3, Plcd1, Plcg1 (PMID 16714034)
